Candidate Homo sapiens genes, from OCR of the figure and alias matching: CALR, EIF2A, HMGB1, P2RX7, NLRP3, TLR4

Caption: Stress signaling pathways connecting therapy exposure to canonical ICD hallmarks. Anticancer therapies, including but not limited to chemotherapy, radiotherapy, and photodynamic therapy (PDT), can induce reactive oxygen species (ROS) and endoplasmic reticulum (ER) stress, engaging PERK-eIF2α signaling and downstream processes that drive CARL exposure, ATP secretion (often coupled to autophagy-related mechanisms), and HMGB1 release at later stages. ATP-P2RX7 and HMGB1-TLR4 sensing, together with type I interferon signaling, converge on dendritic cell maturation and efficient antigen cross-presentation, ultimately enabling tumor-specific T-cell priming
Paper: What Is—and What Is Not—Immunogenic Cell Death? Functional Definitions, Experimental Standards, and Common Pitfalls. Diego Liviu Boaru, et al. Int J Mol Sci. 2026 Apr;27(7). PMC13073415, F2
Pathway figure: Stress signaling pathways connecting therapy exposure to canonical ICD hallmarks
